MNXR163789: sucrose:(1->6)-alpha-D-glucan 3-alpha-D-[(1->3)-alpha-D-glucosyl]-transferase

Reaction: sucrose (MNXM1104180) + Dextran (MNXM733421) = D-fructose (MNXM1363862) + (1->6)-alpha-D-Glucan containing a (1->3)-alpha-D-glucose branch (MNXM742033)
Mass and charge balanced.
Compounds:
- sucrose (MNXM1104180; chebi:17992), C12H22O11, charge 0, SMILES OC[C@H]1O[C@@](CO)(O[C@H]2O[C@H](CO)[C@@H](O)[C@H](O)[C@H]2O)[C@@H](O)[C@@H]1O
- Dextran (MNXM733421; keggC:C00372), C12H20O10*2, charge 0, SMILES [*]OC[C@H]1O[C@H](OC[C@H]2OC([*])[C@H](O)[C@@H](O)[C@@H]2O)[C@H](O)[C@@H](O)[C@@H]1O
- D-fructose (MNXM1363862; chebi:37721), C6H12O6, charge 0, SMILES OC[C@H]1OC(O)(CO)[C@@H](O)[C@@H]1O
- (1->6)-alpha-D-Glucan containing a (1->3)-alpha-D-glucose branch (MNXM742033; keggC:C22097), C18H30O15*2, charge 0, SMILES [*]OC[C@H]1O[C@H](OC[C@H]2OC([*])[C@H](O)[C@@H](O)[C@@H]2O)[C@H](O)[C@@H](O[C@H]2O[C@H](CO)[C@@H](O)[C@H](O)[C@H]2O)[C@@H]1O
EC numbers: 2.4.1.362 (alpha-(1->3) branching sucrase)

The same reaction in each source database:
- KEGG R12349 (sucrose:(1->6)-alpha-D-glucan 3-alpha-D-[(1->3)-alpha-D-glucosyl]-transferase): Sucrose + Dextran <=> D-Fructose + (1->6)-alpha-D-Glucan containing a (1->3)-alpha-D-glucose branch
